Relations of Homo sapiens ecgonine methyl ester in Comparative Toxicogenomics Database, through Pathway Commons

ecgonine methyl ester is produced from cocaine.